Fe(II)-heme b-[protein] + nitric oxide + O2 = Fe(III)-heme b-[protein] + nitrate
Rhea reaction RHEA:78091

Left side:
- Fe(II)-heme b-[protein]: GENERIC:18975; reactive part heme b (CHEBI:60344)
- nitric oxide: CHEBI:16480; formula NO, charge 0; SMILES [N]=O
- O2 [dioxygen]: CHEBI:15379; formula O2, charge 0; SMILES O=O
Right side:
- Fe(III)-heme b-[protein]: GENERIC:18976; reactive part Fe(III)-heme b (CHEBI:55376)
- nitrate: CHEBI:17632; formula NO3, charge -1; SMILES O=[N+]([O-])[O-]
Reaction SMILES (left to right): C=CC1=C(C)/C2=C/C3=C(C=C)C(C)=C4/C=C5/C(C)=C(CCC(=O)[O-])C6=[N+]5[Fe-2]5(N43)N3C(=C6)C(CCC(=O)[O-])=C(C)/C3=C/C1=[N+]25.[N]=O.O=O>>C=CC1=C(C)/C2=C/C3=C(C=C)C(C)=C4/C=C5/C(C)=C(CCC(=O)[O-])C6=[N+]5[Fe-]5(N43)N3C(=C6)C(CCC(=O)[O-])=C(C)/C3=C/C1=[N+]25.O=[N+]([O-])[O-]
Status: approved, chemically balanced.
Gene Ontology function: GO:0141118 nitric oxide dioxygenase activity, heme protein as donor

Enzymes curated in Swiss-Prot (7 proteins, 5 organisms):
- Homo sapiens (Human): CYGB, Cytoglobin (Q8WWM9; physiological direction left-to-right; experimental; PMID:20511233, PMID:28393874, PMID:28671819)
- Mus musculus (Mouse): Cygb, Cytoglobin (Q9CX80; physiological direction left-to-right; experimental; PMID:33334890)
- Rattus norvegicus (Rat): Cygb, Cytoglobin (Q921A4; physiological direction left-to-right; experimental; PMID:28393874)
- Danio rerio (Zebrafish) (Brachydanio rerio): cygb2, Cytoglobin-2 (Q575S8; physiological direction left-to-right; by similarity); cygb1, Cytoglobin-1 (Q8UUR3; physiological direction left-to-right; by similarity)
- Oryzias latipes (Japanese rice fish) (Japanese killifish): cygb2, Cytoglobin-2 (Q575S9; physiological direction left-to-right; by similarity); cygb1, Cytoglobin-1 (Q575T0; physiological direction left-to-right; by similarity)

Literature: PMID:20511233
